MNXR144468: (S)-2-hydroxy-acid oxidase

Reaction: (R)-3-phenyllactate (MNXM726662) + O2 (MNXM735438) = 3-phenylpyruvate (MNXM730221) + H2O2 (MNXM732620)
Mass and charge balanced.
EC numbers: 1.1.3.15 ((S)-2-hydroxy-acid oxidase)

The same reaction in each source database:
- SABIO-RK 8024: O2 + Phenyllactate = H2O2 + Phenylpyruvate
